Reaction: CO2 (MNXM13) + a 3-oxoacyl-[acyl-carrier protein] (MNXM7099) + a soluble [acyl-carrier protein] (MNXM740695) = H(+) (MNXM1) + a malonyl-[acp] (MNXM731939) + an ultra-long-chain mono-unsaturated acyl-[acp] (MNXM744067)
Mass and charge balanced.
Compounds:
- CO2 (MNXM13; chebi:16526), CO2, charge 0, SMILES O=C=O
- a 3-oxoacyl-[acyl-carrier protein] (MNXM7099; metacycM:B-KETOACYL-ACP), C18H28N3O10PS*3, charge -1, SMILES [*]CC(=O)CC(=O)SCCNC(=O)CCNC(=O)[C@H](O)C(C)(C)COP(=O)([O-])OC[C@H](N[*])C([*])=O
- a soluble [acyl-carrier protein] (MNXM740695; metacycM:ACP), C14H25N3O8PS*2, charge -1, SMILES [*]N[C@@H](COP(=O)([O-])OCC(C)(C)[C@@H](O)C(=O)NCCC(=O)NCCS)C([*])=O
- H(+) (MNXM1; mnx:PROTON), H, charge 1, SMILES [H+]
- a malonyl-[acp] (MNXM731939; metacycM:MALONYL-ACP), C17H26N3O11PS*2, charge -2, SMILES [*]N[C@@H](COP(=O)([O-])OCC(C)(C)[C@@H](O)C(=O)NCCC(=O)NCCSC(=O)CC(=O)[O-])C([*])=O
- an ultra-long-chain mono-unsaturated acyl-[acp] (MNXM744067; metacycM:VL-Monounsaturated-acyl-ACPs), C16H26N3O9PS*3, charge -1, SMILES [*]CC(=O)SCCNC(=O)CCNC(=O)[C@H](O)C(C)(C)COP(=O)([O-])OC[C@H](N[*])C([*])=O

The same reaction in each source database:
- MetaCyc: an ultra-long-chain mono-unsaturated acyl-[acp] + a malonyl-[acp] + H+ => an ultra-long-chain mono-unsaturated 3-oxo-fatty acyl-[acp] + a soluble [acyl-carrier protein] + CO2

Names: meromycolic acid 3-oxoacyl-(acyl carrier protein) synthase I
EC numbers: 2.3.1.293 (meromycolic acid 3-oxoacyl-(acyl carrier protein) synthase I)
Source identifiers: MetaCyc RXN-19846
MetaNetX MNXR164476
